# hybrid polyketide synthase / nonribosomal peptide synthetase FtdB
KEGG ortholog K15395
Symbol: ftdB

Functional classification
KEGG Orthology (KO) > Brite Hierarchies > Protein families: metabolism > Polyketide biosynthesis proteins
Polyketide biosynthesis proteins > Polyketide synthase (PKS) > PKS-NRPS hybrid > Fungal type (iterative)

References
Blodgett JA et al. Common biosynthetic origins for polycyclic tetramate macrolactams from phylogenetically diverse bacteria. Proc Natl Acad Sci U S A 107:11692-7 (2010) doi:10.1073/pnas.1001513107
Cao S et al. Targeted discovery of polycyclic tetramate macrolactams from an environmental Streptomyces strain. Org Lett 12:4652-4 (2010) doi:10.1021/ol1020064
